Unprotected chromatin in dividing and senescent cells: different causes, similar outcomes
Causes and consequences of micronuclei. Ksenia Krupina, et al. Curr Opin Cell Biol. ;70:91-99. PMC8119331, F3

Ruptured micronuclei (MN) and cytoplasmic chromatin fragments (CCFs) accumulate DNA damage and trigger cellular immune response which contribute to cancer metastasis. MN and CCFs can be degraded by Autophagy-lysosomal pathway thus providing a potential therapeutic strategy. cGAS, cyclic GMP–AMP synthase; cGAMP, cyclic GMP–AMP; STING, Stimulator of interferon genes.
